Ligand: Cyr61
Organism: Mus musculus

Receptors in cell-cell communication lists:
1. Itga2b+Itgb3: listed by Baccin 2020; secreted ligand; curators' verdict: correct; PMID 16988024
2. Itga5 (Integrin alpha-5): listed by NicheNet v1
3. Itga6+Itgb1: listed by Baccin 2020; ecm ligand; curators' verdict: correct; PMID 16988024
4. Itgad+Itgb2: listed by Baccin 2020; ecm ligand; curators' verdict: correct; PMID 16988024
5. Itgam (Integrin alpha-M): listed by NicheNet v1
6. Itgam+Itgb2: listed by Baccin 2020; ecm ligand; curators' verdict: correct; PMID 12036876
7. Itgav (Integrin alpha-V): listed by NicheNet v1; predicted
8. Itgav+Itgb3: listed by Baccin 2020; ecm ligand; curators' verdict: correct; PMID 16988024
9. Itgb2 (Integrin beta-2): listed by NicheNet v1
10. Itgb3 (Integrin beta-3): listed by NicheNet v1
11. Itgb5 (Integrin beta-5): listed by NicheNet v1; predicted
12. Plxna3 (Plexin-A3): listed by NicheNet v1; predicted
13. Sdc4 (Syndecan-4): listed by Baccin 2020; ecm ligand; curators' verdict: correct; PMID 16275757